# Indacaterol acetate, glycopyrronium bromide and mometasone furoate
KEGG drug D11861
Also called: Enerzair (TN)

## Properties
  Component: Indacaterol acetate, Glycopyrrolate, Mometasone furoate

## Efficacy
  Antiasthmatic

## Classification
  Anatomical Therapeutic Chemical (ATC) classification > R RESPIRATORY SYSTEM > R03 DRUGS FOR OBSTRUCTIVE AIRWAY DISEASES > R03A ADRENERGICS, INHALANTS > R03AL Adrenergics in combination with anticholinergics incl. triple combinations with corticosteroids > R03AL12 Indacaterol, glycopyrronium bromide and mometasone
  Therapeutic category of drugs in Japan > 2  Agents affecting individual organs > 22  Respiratory organ agents > 229  Miscellaneous > 2290  Miscellaneous
  New drug approvals in Europe [br08329.html] > European public assessment reports (EPAR) authorised medicine
  New drug approvals in Japan [br08318.html] > Drugs with new active ingredients

## Comment
  Therapeutic category: 2290
  ATC code: R03AL12
  Product: D11861<JP>

## Cross-references
  PubChem: 433774536
